Left side:
- octanoyl-CoA [octanoyl-CoA(4−)]: CHEBI:57386; formula C29H46N7O17P3S, charge -4; SMILES CCCCCCCC(=O)SCCNC(=O)CCNC(=O)[C@H](O)C(C)(C)COP(=O)([O-])OP(=O)([O-])OC[C@H]1O[C@@H](n2cnc3c(N)ncnc32)[C@H](O)[C@@H]1OP(=O)([O-])[O-]
- acetyl-CoA [acetyl-CoA(4−)]: CHEBI:57288; formula C23H34N7O17P3S, charge -4; SMILES CC(=O)SCCNC(=O)CCNC(=O)[C@H](O)C(C)(C)COP(=O)([O-])OP(=O)([O-])OC[C@H]1O[C@@H](n2cnc3c(N)ncnc32)[C@H](O)[C@@H]1OP(=O)([O-])[O-]
Right side:
- 3-oxodecanoyl-CoA [3-oxodecanoyl-CoA(4−)]: CHEBI:62548; formula C31H48N7O18P3S, charge -4; SMILES CCCCCCCC(=O)CC(=O)SCCNC(=O)CCNC(=O)[C@H](O)C(C)(C)COP(=O)([O-])OP(=O)([O-])OC[C@H]1O[C@@H](n2cnc3c(N)ncnc32)[C@H](O)[C@@H]1OP(=O)([O-])[O-]
- CoA [coenzyme A(4−)]: CHEBI:57287; formula C21H32N7O16P3S, charge -4; SMILES CC(C)(COP(=O)([O-])OP(=O)([O-])OC[C@H]1O[C@@H](n2cnc3c(N)ncnc32)[C@H](O)[C@@H]1OP(=O)([O-])[O-])[C@@H](O)C(=O)NCCC(=O)NCCS
Reaction SMILES (left to right): CCCCCCCC(=O)SCCNC(=O)CCNC(=O)[C@H](O)C(C)(C)COP(=O)([O-])OP(=O)([O-])OC[C@H]1O[C@@H](N2C=NC3=C2N=CN=C3N)[C@H](O)[C@@H]1OP(=O)([O-])[O-].CC(=O)SCCNC(=O)CCNC(=O)[C@H](O)C(C)(C)COP(=O)([O-])OP(=O)([O-])OC[C@H]1O[C@@H](N2C=NC3=C2N=CN=C3N)[C@H](O)[C@@H]1OP(=O)([O-])[O-]>>CCCCCCCC(=O)CC(=O)SCCNC(=O)CCNC(=O)[C@H](O)C(C)(C)COP(=O)([O-])OP(=O)([O-])OC[C@H]1O[C@@H](N2C=NC3=C2N=CN=C3N)[C@H](O)[C@@H]1OP(=O)([O-])[O-].CC(C)(COP(=O)([O-])OP(=O)([O-])OC[C@H]1O[C@@H](N2C=NC3=C2N=CN=C3N)[C@H](O)[C@@H]1OP(=O)([O-])[O-])[C@@H](O)C(=O)NCCC(=O)NCCS
Status: approved, chemically balanced.

Enzymes curated in Swiss-Prot (17 proteins, 8 organisms):
- Homo sapiens (Human): ACAA1, 3-ketoacyl-CoA thiolase, peroxisomal (P09110; physiological direction right-to-left; by similarity); SCP2, Sterol carrier protein 2 (P22307; physiological direction right-to-left; by similarity); HADHB, Trifunctional enzyme subunit beta, mitochondrial (P55084; physiological direction right-to-left; experimental; PMID:1550553)
- Rattus norvegicus (Rat): Acaa1b, 3-ketoacyl-CoA thiolase B, peroxisomal (P07871; physiological direction right-to-left; by similarity); Scp2, Sterol carrier protein 2 (P11915; physiological direction right-to-left; experimental; PMID:8063752, PMID:9325339); Acaa1a, 3-ketoacyl-CoA thiolase A, peroxisomal (P21775; physiological direction right-to-left; experimental; PMID:9325339); Hadhb, Trifunctional enzyme subunit beta, mitochondrial (Q60587; physiological direction right-to-left; by similarity)
- Bos taurus (Bovine): HADHB, Trifunctional enzyme subunit beta, mitochondrial (O46629; physiological direction right-to-left; by similarity); SCP2, Sterol carrier protein 2 (P07857; physiological direction right-to-left; by similarity)
- Gallus gallus (Chicken): SCP2, Sterol carrier protein 2 (Q07598; physiological direction right-to-left; by similarity)
- Macaca fascicularis (Crab-eating macaque) (Cynomolgus monkey): HADHB, Trifunctional enzyme subunit beta, mitochondrial (Q8HXX4; physiological direction right-to-left; by similarity)
- Mus musculus (Mouse): Scp2, Sterol carrier protein 2 (P32020; physiological direction right-to-left; by similarity); Acaa1b, 3-ketoacyl-CoA thiolase B, peroxisomal (Q8VCH0; physiological direction right-to-left; by similarity); Acaa1a, 3-ketoacyl-CoA thiolase A, peroxisomal (Q921H8; physiological direction right-to-left; by similarity); Hadhb, Trifunctional enzyme subunit beta, mitochondrial (Q99JY0; physiological direction right-to-left; by similarity)
- Oryctolagus cuniculus (Rabbit): SCP2, Sterol carrier protein 2 (O62742; physiological direction right-to-left; by similarity)
- Pan troglodytes (Chimpanzee): HADHB, Trifunctional enzyme subunit beta, mitochondrial (Q5R1W7; physiological direction right-to-left; by similarity)

Literature: PMID:1550553, PMID:9325339

These participants make up RHEA:31087: octanoyl-CoA + acetyl-CoA = 3-oxodecanoyl-CoA + CoA
Gene Ontology function: GO:0003988 acetyl-CoA C-acyltransferase activity
Cross-references: Reactome R-HSA-77340.4; KEGG R03778
Specific form of: a medium-chain fatty acyl-CoA + acetyl-CoA = a medium-chain 3-oxoacyl-CoA + CoA (RHEA:78903)
